Source: MetaCyc pathway diagram

Processes:
1. SAM + sterigmatocystin => 8-O-methylsterigmatocystin + H+ + SAH
   catalysed by: OmtA (inhibited by Zn2+, N-ethylmaleimide, Hg2+, Fe2+, Cu2+, SAH, mercuriphenyl acetate, iodoacetamide)
2. 8-O-methylsterigmatocystin => aflatoxin G1
3. 2 O2 + 8-O-methylsterigmatocystin + 2 NADPH + 2 H+ => 2 NADP+ + MeOH + aflatoxin B1 + H2O + CO2
   catalysed by: OrdA

The pathway described above is: aflatoxins B1 and G1 biosynthesis

Identifier: PWY-5959
